Events in order:
1. Molecular initiating event: Inhibition, Pyruvate dehydrogenase kinase (PDK) enzyme [cellular level]
2. Key event: Increased, Induction of pyruvate dehydrogenase (PDH) [molecular level]
3. Key event: Increase, Oxidative metabolism [cellular level]
4. Key event: Peptide Oxidation [molecular level]
5. Key event: Increase, Cytotoxicity [cellular level]
6. Adverse outcome: Increase, hepatocellular adenomas and carcinomas [tissue level]

Causal links:
- Inhibition, Pyruvate dehydrogenase kinase (PDK) enzyme leads to Increased, Induction of pyruvate dehydrogenase (PDH) (adjacent)
- Increased, Induction of pyruvate dehydrogenase (PDH) leads to Increase, Oxidative metabolism (adjacent)
- Increase, Oxidative metabolism leads to Peptide Oxidation (adjacent)
- Peptide Oxidation leads to Increase, Cytotoxicity (adjacent)
- Increase, Cytotoxicity leads to Increase, hepatocellular adenomas and carcinomas (adjacent)

Taxa (evidence): Mus musculus, Rattus norvegicus
Sex: Male

Name: Inhibition of pyruvate dehydrogenase kinase leading to hepatocellular adenomas and carcinomas (in mouse and rat)
Adverse outcome pathway 108, AOP-Wiki. Short name: PDK inhibition- HCC

Abstract:
This putative adverse outcome pathway (AOP) outlines potential key events leading to a tumor outcome in standard carcinogenicity models. This information is based largely on modes of action described previously in cited literature sources and is intended as a resource template for AOP development and data organization. Presentation in this Wiki does not indicate EPA acceptance of a particular pathway for a given reference agent, only that the information has been proposed in some manner. In addition, this putative AOP relates to the model species indicated and does not directly address issues of human relevance.

References:
U.S. Environmental Protection Agency (Aug 2003). Toxicological Review of Dichloroacetic Acid: In Support of Summary Information on the Integrated Risk Information System (IRIS) (Vol. EPA 635/R-03/007). Washington, DC